POFUT2: pathway-derived functional interactions
Reactome functional interaction network. Organism: Homo sapiens.

- POFUT2 acts on [catalysis] ADAMTS13, ADAMTS5, ADAMTS7, ADAMTSL1, ADAMTSL4, CFP, SPON1, THBS1.